11β-hydroxylase inhibition leads to Cortisol and 11β-(OH) testosterone decreased
Key event relationship 2275, AOP-Wiki
Upstream event: 11β-hydroxylase inhibition
Downstream event: Cortisol and 11β-(OH) testosterone decreased

Part of:
- Inhibition of 11β-hydroxylase leading to decresed population trajectory (AOP 349)